Pathway figure: Putative pathological production of AB and NFKB signaling in neurons
Paper: Neuronal Gene Targets of NF-κB and Their Dysregulation in Alzheimer's Disease. Wanda M. Snow, et al. Front Mol Neurosci. 2016;9:118. PMC5101203, Figure 1
Possible Homo sapiens genes, matched automatically to the figure's text: BACE1, EGR1, BDNF, NPY, EGR2

Caption: Putative pathological production of Aβ and NF-κB signaling in neurons. Schematic representation of activators and neuronal gene targets of NF-κB under conditions of excessive Aβ, as in Alzheimer's disease. The transcription factor NF-κB is activated by several biological agents and thus may serve to integrate various cell signaling pathways in neurons. In the canonical pathway, neuronal stimulation (e.g., by TNFα, calcium, glutamate) elevates intracellular Ca2+ levels, which activates IκB kinase and initiates phosphorylation and degradation of IκB. Evidence suggests that this Ca2+-mediated activation of NF-κB is CaMKII-dependent. Once in a dimer state (prototypically p65/p50 subunits), NF-κB translocates to the nucleus and binds to the consensus sequence of neuronal gene targets, many of which are involved not only in synaptic plasticity and memory but also amyloidogenic processing. For example, APP appears to serve as both an activator and a gene target of NF-κB in neurons. The production of Aβ occurs via sequential cleavage of APP by BACE1, which yields sAPPβ, followed by cleavage with γ-secretase, which yields an Aβ peptide. Aβ can aggregate into oligomers. Under conditions of supraphysiological/pathological Aβ levels, stimulation of NF-κB appears ROS-dependent and may activate genes involved in the production of Aβ, including APP and/or BACE-1, further exacerbating amyloid dysregulation in AD. Although gene transcription associated with the p65/p50 NF-κB complex (as shown here) can induce downstream gene expression, NF-κB-driven transcription can also downregulate target genes through activation of p50 homodimers, which can repress gene expression. Aβ, amyloid beta; APP, amyloid precursor protein; BACE1, beta-site APP cleaving enzyme 1; CaMKII, calcium-calmodulin kinase II; NF-κB, nuclear factor kappa b; ROS, reactive oxygen species; sAPPβ, secreted amyloid precursor protein beta; TNFα, tumor necrosis factor alpha.
